Candidate Homo sapiens genes, from OCR of the figure and alias matching: TLR4, STAT1, BAD, CXCL9, CXCL10, CXCL1, KLF4, STAT6, STAT3, ARG2, ACY1

Caption: An immunometabolic circuit that dictates macrophage fate and function in tuberculosis. M1 macrophages that restrict Mtb proliferation are generally glycolytically active and utilize more glucose to meet increased energy demand as a result of enhanced proliferation. M1 macrophages skip the tricarboxylic acid (TCA) cycle and prefer energetically favored lactate production from pyruvate even in the absence of oxygen (Warburg effect) to which support rapid cellular turnover and generation of anti-mycobacterial oxidative burst. Instead of the TCA cycle, they utilize the pentose phosphate pathway and citric acid cycle for extra-mitochondrial utilization of available fatty acids to meet increased energy demands to support activation of pro-inflammatory genes including NF-κβ, IRF-3/5, STAT-1, and HIF-1α and their downstream effectors such as TNF-α, IL-12, IFN-β/γ, CCL-5, and CXCL-4/9/10/11 to restrict Mtb growth. In stark contrast, both AMs and M2 macrophages that support Mtb persistence/proliferation elect cost-inefficient mitochondrial oxidative phosphorylation (OXPHOS) and fatty acid oxidation (FAO) pathways to meet cellular demands. Mtb exploit these pathways to hijack host cells and utilizes the host’s own lipids to thrive in hibernation for longer periods. In M2 macrophages, it induces the cellular expression of anti-inflammatory mediators including STAT-3/6, C-Maf, and HIF-2α that stimulate the production of downstream anti-inflammatory effectors including IL-10, IL-1Rα, IL-4Rα, Arg-1/2, and PPAR-γ among others and thus make a permissive environment for Mtb growth as well persistence.
Paper: Macrophage: A Cell With Many Faces and Functions in Tuberculosis. Faraz Ahmad, et al. Front Immunol. 2022;13:747799. PMC9122124, F2
Pathway figure: Macrophage: A Cell With Many Faces and Functions in Tuberculosis
